chloroacetaldehyde
Rattus norvegicus, Comparative Toxicogenomics Database, MeSH C004656

Chloroacetaldehyde results in decreased activity of protein:
- Gapdh (PMID 19733226)

Interactions in context:
- [chloroacetaldehyde results in decreased activity of GAPDH protein] which results in decreased chemical synthesis of Glucose (PMID 19733226)

Effects on cell and tissue processes:
- chloroacetaldehyde results in decreased oxidative phosphorylation, in Kidney Cortex, Mitochondria (PMID 16885387)
